Automatic matches of the figure's words to Homo sapiens gene names (unchecked): GRB2, MTOR, SGK2, SGK1, BAD, SYK, TNF, BCL2, IL2, CDK4, LAT, BCR, BIK, VCAM1, TLR4, MT-CO2, LCN2, MMP3, TRAF2, MMP9, TRADD, FADD

Caption: Distribution of targets of KGEC on the comprehensive signaling pathway. Different colors represent different types of targets. Light green represents the targets of LCW, orange represents the pathogenetic genes of SLE, and pink represents shared targets, respectively.
Paper: A Novel Network Pharmacology Strategy to Decode Mechanism of Lang Chuang Wan in Treating Systemic Lupus Erythematosus. Yao Gao, et al. Front Pharmacol. 2020;11:512877. PMC7562735, F10
Pathway figure: Distribution of targets of KGEC on the comprehensive signaling pathway
